RHEA:53848: taurocholate + NAD(+) = 7-oxo-taurodeoxycholate + NADH + H(+)

Left side:
- taurocholate: CHEBI:36257; formula C26H44NO7S, charge -1; SMILES C[C@H](CCC(=O)NCCS(=O)(=O)[O-])[C@H]1CC[C@H]2[C@@H]3[C@H](O)C[C@@H]4C[C@H](O)CC[C@]4(C)[C@H]3C[C@H](O)[C@]12C
- NAD(+) [NAD(1−)]: CHEBI:57540; formula C21H26N7O14P2, charge -1; SMILES NC(=O)c1ccc[n+]([C@@H]2O[C@H](COP(=O)([O-])OP(=O)([O-])OC[C@H]3O[C@@H](n4cnc5c(N)ncnc54)[C@H](O)[C@@H]3O)[C@@H](O)[C@H]2O)c1
Right side:
- 7-oxo-taurodeoxycholate [7-oxotaurodeoxycholate]: CHEBI:137820; formula C26H42NO7S, charge -1; SMILES C[C@H](CCC(=O)NCCS(=O)(=O)[O-])[C@H]1CC[C@H]2[C@@H]3C(=O)C[C@@H]4C[C@H](O)CC[C@]4(C)[C@H]3C[C@H](O)[C@]12C
- NADH [NADH(2−)]: CHEBI:57945; formula C21H27N7O14P2, charge -2; SMILES NC(=O)C1=CN([C@@H]2O[C@H](COP(=O)([O-])OP(=O)([O-])OC[C@H]3O[C@@H](n4cnc5c(N)ncnc54)[C@H](O)[C@@H]3O)[C@@H](O)[C@H]2O)C=CC1
- H(+) [hydron]: CHEBI:15378; formula H, charge 1; SMILES [H+]
Reaction SMILES (left to right): [H][C@@]12C[C@H](O)CC[C@]1(C)[C@@]1([H])C[C@H](O)[C@@]3(C)[C@@]([H])(CC[C@]3([H])[C@H](C)CCC(=O)NCCS(=O)(=O)[O-])[C@]1([H])[C@H](O)C2.NC(=O)C1=CC=C[N+]([C@@H]2O[C@H](COP(=O)([O-])OP(=O)([O-])OC[C@H]3O[C@@H](N4C=NC5=C4N=CN=C5N)[C@H](O)[C@@H]3O)[C@@H](O)[C@H]2O)=C1>>[H][C@]12CC(=O)[C@@]3([H])[C@]4([H])CC[C@]([H])([C@H](C)CCC(=O)NCCS(=O)(=O)[O-])[C@@]4(C)[C@@H](O)C[C@]3([H])[C@@]1(C)CC[C@@H](O)C2.NC(=O)C1=CN([C@@H]2O[C@H](COP(=O)([O-])OP(=O)([O-])OC[C@H]3O[C@@H](N4C=NC5=C4N=CN=C5N)[C@H](O)[C@@H]3O)[C@@H](O)[C@H]2O)C=CC1.[H+]
Status: approved, chemically balanced.

Enzymes curated in Swiss-Prot (3 proteins, 3 organisms):
- Bacteroides fragilis (strain ATCC 25285 / DSM 2151 / CCUG 4856 / JCM 11019 / LMG 10263 / NCTC 9343 / Onslow / VPI 2553 / EN-2): hdhA, 7alpha-hydroxysteroid dehydrogenase (Q5LA59; physiological direction left-to-right; experimental; PMID:14756531)
- Escherichia coli (strain K12): hdhA, 7alpha-hydroxysteroid dehydrogenase (P0AET8; physiological direction left-to-right; experimental; PMID:2007545)
- Escherichia coli O157:H7: hdhA, 7alpha-hydroxysteroid dehydrogenase (P0AET9; physiological direction left-to-right; by similarity)

Literature: PMID:14756531, PMID:2007545
